Automatic matches of the figure's words to Homo sapiens gene names (unchecked): CDK4, CDK2, CDK1, MYC, CDK6

Caption: (A) Complexity of the molecular pathways governing the function of the cyclin-dependent kinases (CDKs) through the cell-division cycle. (B) Key mechanisms of CDK7 and CDK7 inhibition in ER+ breast cancer cells. The cell-division cycle starts depending on the tangled interplay of CDK4 and CDK6 complexes, which involve D-type cyclins and the release of E2F transcription factors by pRb phosphorylation. They regulate the transcription of genes that play a key role in S-phase advance. S-phase progression is then regulated by the cooperation of CDK2-cyclin E/cyclin A complexes. CDK function arrangement is promoted by CDKis, particularly in addressing CDK4/6 or CDK2. Progression from the G2 phase to the M phase is governed by the collaborating A and B cyclins along with CDK1. CDK: cyclin-dependent kinase; p: protein; Rb: retinoblastoma; P: phosphorylation; CDK7i: cyclin-dependent kinase 7 inhibition; E2F: early region 2 binding factor; TP53: tumor protein p53. Also, see the text
Paper: Molecular Mechanisms and Therapeutic Strategies to Overcome Resistance to Endocrine Therapy and CDK4/6 Inhibitors in Advanced ER+/HER2− Breast Cancer. Paola Ferrari, et al. Int J Mol Sci. 2025 Apr;26(7). PMC11989623, F1
Pathway figure: Complexity of the molecular pathways governing the function of the cyclin-dependent kinases (CDKs) through the cell-division cycle
